hsa-miR-28-3p
Homo sapiens, miRTarBase

Content: experimentally tested microRNA to target interactions; genes are those of the organism named

Repressed targets with strong evidence (2):
- STAT5B (signal transducer and activator of transcription 5B): Luciferase reporter assay; PMID 24681953
- TP53 (tumor protein p53): Luciferase reporter assay; PMID 24681953

Weak evidence from CLASH, PMID 23622248 (9):
CYB5B INTS2 MT-CO3 SFXN1 VPS53 RMP64 SNX1 HIC2 YDJC

Weak evidence from HITS-CLIP, PMID 19536157 (3):
DRAXIN, MTRNR2L1, TMCO5A

Weak evidence from HITS-CLIP, PMID 23313552 (4):
- CDC50A (cell division cycle 50 P4-ATPase accessory subunit A)
- MXD1 (MAX dimerization protein 1)
- TARP (TCR gamma alternate reading frame protein)
- TIAL1 (TIA1 cytotoxic granule associated RNA binding protein like 1)

Weak evidence from HITS-CLIP, PMID 23824327 (3):
- BBS9 (Bardet-Biedl syndrome 9)
- KCNK5 (potassium two pore domain channel subfamily K member 5)
- SMIM18 (small integral membrane protein 18)

Weak evidence from PAR-CLIP, PMID 20371350 (2):
CCDC6, ARPP19

Weak evidence from PAR-CLIP, PMID 21572407 (9):
MARCHF6, RNF138, ZFYVE21, NFYB, BLTP3A, NT5DC3, COXFA4L3, SMC5, ZNF136

Weak evidence from PAR-CLIP, PMID 22012620 (1):
- AZI2 (5-azacytidine induced 2)

Weak evidence from PAR-CLIP, PMID 23446348 (4):
- CMBL (carboxymethylenebutenolidase homolog)
- FHL2 (four and a half LIM domains 2)
- MCTS1 (MCTS1 re-initiation and release factor)
- PLA2G2C (phospholipase A2 group IIC)

Weak evidence from PAR-CLIP, PMID 23592263 (6):
TRPS1, CTC1, PER1, EIF4G2, UHMK1, VAV3

Weak evidence from PAR-CLIP, PMID 26701625 (5):
COPZ1, DDX6, E2F2, PHF12, SH3RF2

Weak evidence from PAR-CLIP, PMID 27292025 (1):
- SRRD (SRR1 domain containing)
